Text mining of the figure suggests these Homo sapiens genes: SLC2A9, TLR2, TLR4, NLRP3

Caption: Role of UA in antioxidative stress and anti-inflammation. UA plays a vital role in antioxidative stress and anti-inflammation. Its antioxidant properties involve scavenging singlet oxygen, hydroxyl radicals, hydroxyl peroxide, and peroxynitrite. Soluble UA and MSU impact monocytes through various signaling pathways such as NF-κB/NLRP3 and SLC2A9/GLUT9, influencing the expression of inflammatory factors. Monocytes uptake soluble UA intracellularly via SLC2A9/GLUT9. This intracellular presence of soluble UA inhibits MSU crystal-induced monocyte activation and suppresses the monocyte TLR signaling pathway. MSU, monosodium urate; ONOO−, peroxynitrite; NLRP3, nucleotide-binding and oligomerization domain-like receptor protein 3; TLR2/4, Toll-like receptor 2/4; NF-κB, nuclear factor kappa-light-chain-enhancer of activated B cells; IL, interleukin
Paper: Targeting uric acid: a promising intervention against oxidative stress and neuroinflammation in neurodegenerative diseases. Lin Xu, et al. Cell Commun Signal. 2025;23(NA). PMC11699683, F2
Pathway figure: UA in antioxidative stress and anti-inflammation
